A biochemical reaction

## Equation
Nerolidol + [Reduced NADPH---hemoprotein reductase] + Oxygen <=> (3E)-4,8-Dimethylnona-1,3,7-triene + But-3-en-2-one + [Oxidized NADPH---hemoprotein reductase] + 2 H2O

## Compounds
* H2O (C00001, H2O)
* Oxygen (C00007, O2)
* [Reduced NADPH---hemoprotein reductase] (C03024)
* [Oxidized NADPH---hemoprotein reductase] (C03161)
* Nerolidol (C09704, C15H26O)
* But-3-en-2-one (C20701, C4H6O)
* (3E)-4,8-Dimethylnona-1,3,7-triene (C21795)

## Substrate-product pairs
* Nerolidol / (3E)-4,8-Dimethylnona-1,3,7-triene (RC03196)

Name of this reaction: (3S,6E)-nerolidol,[reduced NADPH---hemoprotein reductase]:oxygen oxidoreductase
KEGG reaction R11949

## Enzymes
* dimethylnonatriene synthase (EC 1.14.14.59)

## Cross-references
* RHEA: 55427
